Schema of ACh-muscarinic acetylcholine receptor 3 (M3R) signaling pathway in gastrointestinal (GI) tumor cells
Role of Muscarinic Acetylcholine Signaling in Gastrointestinal Cancers. Mitsuru Konishi, et al. Biomedicines. 2019 Sep;7(3):58. PMC6783861, F1

Schema of ACh-muscarinic acetylcholine receptor 3 (M3R) signaling pathway in gastrointestinal (GI) tumor cells. ACh-M3R signaling regulates cell proliferation, survival, and tumorigenesis by activating various signaling pathways, such as mitogen-activated protein kinase (MAPK), Akt, yes-associated protein (YAP), and Wnt.

Possible Homo sapiens genes, matched automatically to the figure's text: FGFR3, YAP1, EPHB2, MAPK1, MAPK3, AKT1, AKT2, AKT3, CTNNB1, WNT1, WNT2, WNT2B, WNT3, WNT3A, WNT4, WNT6, WNT7A, WNT7B, WNT8A, WNT8B, WNT9A, WNT9B, WNT10A, WNT10B, WNT11, WNT16, WNT5A, WNT5B, TEAD1, TEAD2, TEAD3, TEAD4, HNF4A
